CENPW: pathway-derived functional interactions
Reactome functional interaction network. Organism: Homo sapiens.

- CENPW is functionally linked, without direction, to [same complex, shared input] CENPA, H4C1, HJURP, MIS18A, MIS18BP1, NPM1, OIP5, RBBP4, RBBP7, RSF1, RUVBL1, SMARCA5.
- CENPW is functionally linked, without direction, to [same complex] CENPC, CENPH, CENPI, CENPK, CENPL, CENPM, CENPN, CENPO, CENPP, CENPQ, CENPS, CENPT, CENPU, CENPX, ITGB3BP, KNL1.